opn1mw1 (ZFIN:ZDB-GENE-990604-42)
Organism: Danio rerio
Type: Gene Ontology causal activity model

Other statements:
- opn1mw1 (located in photoreceptor outer segment) [PMID 17360570]